Mutations That Rescue the Paralysis of Caenorhabditis elegans ric-8 (Synembryn) Mutants Activate the GAs Pathway
Mutations That Rescue the Paralysis of Caenorhabditis elegans ric-8 (Synembryn) Mutants Activate the Gαs Pathway and Define a Third Major Branch of the Synaptic Signaling Network. Michael A. Schade, et al. Genetics. 2005 Feb;169(2):631-649. PMC1449092, F1

Pathway model of the Gαo-Gαqsignaling network as inferred from C. elegans genetic studies. Solid lines indicate that direct interactions are known or likely, while dashed lines and/or large gaps between line endpoints and downstream effectors indicate predicted interactions or missing components. Proteins that positively regulate neurotransmitter release are shown in green. Reducing green protein function results in aldicarb resistance, paralysis or decreased locomotion, decreased egg laying, and, in some cases, paralytic larval arrest. Proteins that inhibit neurotransmitter release are shown in red blocks. Reducing red protein function results in aldicarb hypersensitivity and increased rates of locomotion and egg laying. The bottom green dashed lines represent hypothetical components (searched for using the genetic screens herein) that could positively regulate the EGL-30 (Gαq) pathway to establish or maintain synapse activation. This model is based on the following studies: , , , , , , , (), , (), , , , , , and .

Candidate Caenorhabditis elegans genes, from OCR of the figure and alias matching: goa-1, egl-10, gpb-2, dgk-1, unc-43, unc-13, eat-16, egl-8, egl-30, ric-8
